Data on one enzyme class from the literature (BRENDA)
Reaction: dTDP-4-dehydro-2,6-dideoxy-alpha-D-glucose + 2 reduced ferredoxin [iron-sulfur] cluster + 2 H+ = dTDP-4-dehydro-2,3,6-trideoxy-alpha-D-hexopyranose + H2O + 2 oxidized ferredoxin [iron-sulfur] cluster
Natural substrates and products in Saccharopolyspora spinosa: dTDP-4-dehydro-2,6-dideoxy-alpha-D-glucose + 2 reduced ferredoxin [iron-sulfur] cluster + 2 H+ -> dTDP-4-dehydro-2,3,6-trideoxy-alpha-D-hexopyranose + H2O + 2 oxidized ferredoxin [iron-sulfur] cluster (the enzyme is involved in TDP-D-forosamine biosynthesis in the spinosyn pathway) [Hong 2008]; dTDP-4-dehydro-2,6-dideoxy-alpha-D-glucose + 2 reduced ferredoxin [iron-sulfur] cluster + 2 H+ -> dTDP-4-dehydro-2,3,6-trideoxy-alpha-D-hexopyranose + H2O + 2 oxidized ferredoxin [iron-sulfur] cluster (the enzyme participates in the biosynthesis of forosamine, a key structural component of the spinosyns, which are produced by Saccharopolyspora spinosa) [Hong L 2006]
Substrates and products in Saccharopolyspora spinosa: dTDP-4-dehydro-2,6-dideoxy-alpha-D-glucose + 2 reduced ferredoxin [iron-sulfur] cluster + 2 H+ -> dTDP-4-dehydro-2,3,6-trideoxy-alpha-D-hexopyranose + H2O + 2 oxidized ferredoxin [iron-sulfur] cluster (the enzyme is capable of catalyzing C-3 deoxygenation in the presence of dithionite or the reductase pairs ferredoxin/ferredoxin reductase or flavodoxin/flavodoxin reductase. Conversion is significantly more efficient using reductase pairs than using dithionite. In the absence of an electron source and in the presence of L-glutamate, SpnQ catalyzes a transamination reaction, converting dTDP-4-dehydro-2,6-dideoxy-alpha-D-glucose to TDP-4-amino-2,4,6-trideoxy-D-glucose) [Hong 2008]; TDP-4-dehydro-6-deoxy-D-glucose is not a substrate [Hong 2008]; dTDP-4-dehydro-2,6-dideoxy-alpha-D-glucose + 2 reduced ferredoxin [iron-sulfur] cluster + 2 H+ -> dTDP-4-dehydro-2,3,6-trideoxy-alpha-D-hexopyranose + H2O + 2 oxidized ferredoxin [iron-sulfur] cluster (the enzyme requires ferredoxin/ferredoxin reductase or flavodoxin/flavodoxin reductase. It can act as a transaminase when the electron-transfer path is blocked) [Hong L 2006]
Cofactors in Saccharopolyspora spinosa: iron-sulfur centre (the enzyme contains 1.2 irons per monomer as determined by ferrozine quantitation, consistent with the enzyme having a [2Fe-2S] cluster) [Hong 2008]; pyridoxal 5'-phosphate (the enzyme is dependent on pyridoxal 5'-phosphate) [Hong 2008]; pyridoxal 5'-phosphate (a pyridoxal 5'-phosphate protein) [Hong L 2006]
Metals and ions in Saccharopolyspora spinosa: iron-sulfur centre (the enzyme contains 1.2 irons per monomer as determined by ferrozine quantitation, consistent with the enzyme having a [2Fe-2S] cluster) [Hong 2008]
Activators (+) in Saccharopolyspora spinosa: the enzyme contains a [2Fe-2S] binding motif [Hong L 2006]
KM in Saccharopolyspora spinosa: 0.049 mM for dTDP-4-dehydro-2,6-dideoxy-alpha-D-glucose (pH 7.5, 24°C) [Hong 2008]
kcat in Saccharopolyspora spinosa: 0.043 s-1 for dTDP-4-dehydro-2,6-dideoxy-alpha-D-glucose (pH 7.5, 24°C) [Hong 2008]
kcat/KM in Saccharopolyspora spinosa: 0.88 mM-1 s-1 for dTDP-4-dehydro-2,6-dideoxy-alpha-D-glucose (pH 7.5, 24°C) [Hong 2008]
Function in Saccharopolyspora spinosa: metabolism (the enzyme is involved in TDP-D-forosamine biosynthesis in the spinosyn pathway) [Hong 2008]; metabolism (the enzyme participates in the biosynthesis of forosamine, a key structural component of the spinosyns, which are produced by Saccharopolyspora spinosa) [Hong L 2006]
Subunits in Saccharopolyspora spinosa: dimer (2 * 51000, SDS-PAGE) [Hong 2008]; dimer (2 * 50361, calculated from sequence) [Hong 2008]; dimer [Hong L 2006]
Molecular weight in Saccharopolyspora spinosa: 51000 Da (2 * 51000, SDS-PAGE) [Hong 2008]; 109400 Da [Hong 2008]
pH optimum in Saccharopolyspora spinosa: 7.5 (assay at) [Hong 2008, Hong L 2006]
Temperature optimum in Saccharopolyspora spinosa: 25 °C (assay at) [Hong L 2006]
Cloning in Saccharopolyspora spinosa: expression in Escherichia coli BL21 [Hong 2008]; expressed in E. coli BL21(DE3) cells [Hong L 2006]

Enzyme: EC 4.2.1.164: dTDP-4-dehydro-2,6-dideoxy-D-glucose 3-dehydratase.
Class: Lyases > Carbon-oxygen lyases > Hydro-lyases
Synonyms: SpnQ
KEGG pathways: Biosynthesis of secondary metabolites; Polyketide sugar unit biosynthesis
MetaCyc pathways: dTDP-alpha-D-forosamine biosynthesis
Protein in Saccharopolyspora spinosa: spnQ (Q9ALN8) [Hong 2008, Hong L 2006]
Names used in Saccharopolyspora spinosa: SpnQ [Hong L 2006]

References:
[Hong 2008] Hong, L.; Zhao, Z.; Melancon III, C.; Zhang, H.; Liu, H. In vitro characterization of the enzymes involved in TDP-D-forosamine biosynthesis in the spinosyn pathway of Saccharopolyspora spinosa (2008), J. Am. Chem. Soc., 130, 4954-4967.
[Hong L 2006] Hong L, H.L.; Zhao Z, Z.Z.; Liu H.-W, L.H. Characterization of SpnQ from the spinosyn biosynthetic pathway of Saccharopolyspora spinosa: Mechanistic and evolutionary implications for C-3 deoxygenation in deoxysugar biosynthesis (2006), J. Am. Chem. Soc., 128, 14262-14263.